A pathway curated in 48 organisms.

Members:
- Very long chain fatty acid elongase 5 (EC 2.3.1.199), 9 proteins: a very-long-chain acyl-CoA + malonyl-CoA + H(+) = a very-long-chain 3-oxoacyl-CoA + CO2 + CoA; (6Z,9Z,12Z)-octadecatrienoyl-CoA + malonyl-CoA + H(+) = 3-oxo-(8Z,11Z,14Z)-eicosatrienoyl-CoA + CO2 + CoA; (9Z,12Z,15Z)-octadecatrienoyl-CoA + malonyl-CoA + H(+) = (11Z,14Z,17Z)-3-oxoeicosatrienoyl-CoA + CO2 + CoA; (9Z)-hexadecenoyl-CoA + malonyl-CoA + H(+) = 3-oxo-(11Z)-octadecenoyl-CoA + CO2 + CoA; (9Z)-octadecenoyl-CoA + malonyl-CoA + H(+) = 3-oxo-(11Z)-eicosenoyl-CoA + CO2 + CoA; (11Z)-octadecenoyl-CoA + malonyl-CoA + H(+) = 3-oxo-(13Z)-eicosenoyl-CoA + CO2 + CoA; (9Z,12Z)-octadecadienoyl-CoA + malonyl-CoA + H(+) = (11Z,14Z)-3-oxoicosa-11,14-dienoyl-CoA + CO2 + CoA; (6Z,9Z,12Z,15Z)-octadecatetraenoyl-CoA + malonyl-CoA + H(+) = 3-oxo-(8Z,11Z,14Z,17Z)-eicosatetraenoyl-CoA + CO2 + CoA; (5Z,8Z,11Z,14Z)-eicosatetraenoyl-CoA + malonyl-CoA + H(+) = (7Z,10Z,13Z,16Z)-3-oxodocosatetraenoyl-CoA + CO2 + CoA; (5Z,8Z,11Z,14Z,17Z)-eicosapentaenoyl-CoA + malonyl-CoA + H(+) = 3-oxo-(7Z,10Z,13Z,16Z,19Z)-docosapentaenoyl-CoA + CO2 + CoA
- Acyl-CoA 6-desaturase (EC 1.14.19.3), 7 proteins: (9Z,12Z)-octadecadienoyl-CoA + 2 Fe(II)-[cytochrome b5] + O2 + 2 H(+) = (6Z,9Z,12Z)-octadecatrienoyl-CoA + 2 Fe(III)-[cytochrome b5] + 2 H2O; (9Z,12Z,15Z)-octadecatrienoyl-CoA + 2 Fe(II)-[cytochrome b5] + O2 + 2 H(+) = (6Z,9Z,12Z,15Z)-octadecatetraenoyl-CoA + 2 Fe(III)-[cytochrome b5] + 2 H2O; (9Z,12Z,15Z,18Z,21Z)-tetracosapentaenoyl-CoA + 2 Fe(II)-[cytochrome b5] + O2 + 2 H(+) = (6Z,9Z,12Z,15Z,18Z,21Z)-tetracosahexaenoyl-CoA + 2 Fe(III)-[cytochrome b5] + 2 H2O; (11E)-octadecenoyl-CoA + 2 Fe(II)-[cytochrome b5] + O2 + 2 H(+) = (6Z,11E)-octadecadienoyl-CoA + 2 Fe(III)-[cytochrome b5] + 2 H2O; (11Z,14Z)-eicosadienoyl-CoA + 2 Fe(II)-[cytochrome b5] + O2 + 2 H(+) = (8Z,11Z,14Z)-eicosatrienoyl-CoA + 2 Fe(III)-[cytochrome b5] + 2 H2O; (11Z,14Z,17Z)-eicosatrienoyl-CoA + 2 Fe(II)-[cytochrome b5] + O2 + 2 H(+) = (8Z,11Z,14Z,17Z)-eicosatetraenoyl-CoA + 2 Fe(III)-[cytochrome b5] + 2 H2O
- sn-1 oleoyl-lipid 12-desaturase (EC 1.14.19.45), 5 proteins: a 1-[(9Z)-octadecenoyl]-2-acyl-glycerolipid + 2 reduced [2Fe-2S]-[ferredoxin] + O2 + 2 H(+) = a 1-[(9Z,12Z)-octadecdienoyl]-2-acyl-glycerolipid + 2 oxidized [2Fe-2S]-[ferredoxin] + 2 H2O
- Omega-6 fatty acid desaturase, chloroplastic (EC 1.14.19.23), 4 proteins: a (9Z)-octadecenoyl-containing glycerolipid + 2 reduced [2Fe-2S]-[ferredoxin] + O2 + 2 H(+) = a (9Z,12Z)-octadecadienoyl-containing glycerolipid + 2 oxidized [2Fe-2S]-[ferredoxin] + 2 H2O
- Acyl-CoA (8-3)-desaturase (EC 1.14.19.44), 4 proteins: (8Z,11Z,14Z)-eicosatrienoyl-CoA + 2 Fe(II)-[cytochrome b5] + O2 + 2 H(+) = (5Z,8Z,11Z,14Z)-eicosatetraenoyl-CoA + 2 Fe(III)-[cytochrome b5] + 2 H2O; (8Z,11Z,14Z,17Z)-eicosatetraenoyl-CoA + 2 Fe(II)-[cytochrome b5] + O2 + 2 H(+) = (5Z,8Z,11Z,14Z,17Z)-eicosapentaenoyl-CoA + 2 Fe(III)-[cytochrome b5] + 2 H2O; (11E)-octadecenoyl-CoA + 2 Fe(II)-[cytochrome b5] + O2 + 2 H(+) = (5Z,11E)-octadecadienoyl-CoA + 2 Fe(III)-[cytochrome b5] + 2 H2O
- Fatty acid desaturase 3 (EC 1.14.19.-), 4 proteins: an N-acylsphing-4-enine + 2 Fe(II)-[cytochrome b5] + O2 + 2 H(+) = an N-acyl-sphinga-4E,14Z-dienine + 2 Fe(III)-[cytochrome b5] + 2 H2O; N-(hexanoyl)sphing-4-enine + 2 Fe(II)-[cytochrome b5] + O2 + 2 H(+) = N-hexanoyl-sphinga-4E,14Z-dienine + 2 Fe(III)-[cytochrome b5] + 2 H2O; sphing-4-enine + 2 Fe(II)-[cytochrome b5] + O2 + 2 H(+) = sphinga-4E,14Z-dienine + 2 Fe(III)-[cytochrome b5] + 2 H2O; (11E)-octadecenoyl-CoA + 2 Fe(II)-[cytochrome b5] + O2 + 2 H(+) = (11E,13Z)-octadecadienoyl-CoA + 2 Fe(III)-[cytochrome b5] + 2 H2O; N-acyl-1-deoxysphinganine + 2 Fe(II)-[cytochrome b5] + O2 + 2 H(+) = N-acyl-1-deoxysphing-14Z-enine + 2 Fe(III)-[cytochrome b5] + 2 H2O; an N-acylsphinganine + 2 Fe(II)-[cytochrome b5] + O2 + 2 H(+) = an N-acylsphing-14Z-enine + 2 Fe(III)-[cytochrome b5] + 2 H2O
- Omega-3 fatty acid desaturase, chloroplastic (EC 1.14.19.-), 4 proteins
- Acyl-lipid (9-3)-desaturase (EC 1.14.19.47), 3 proteins: (9Z,12Z,15Z)-octadecatrienoyl-containing glycerolipid + 2 Fe(II)-[cytochrome b5] + O2 + 2 H(+) = (6Z,9Z,12Z,15Z)-octadecatetraenoyl-containing glycerolipid + 2 Fe(III)-[cytochrome b5] + 2 H2O; a (9Z,12Z)-octadecadienoyl-containing glycerolipid + 2 Fe(II)-[cytochrome b5] + O2 + 2 H(+) = (6Z,9Z,12Z)-octadecatrienoyl-containing glycerolipid + 2 Fe(III)-[cytochrome b5] + 2 H2O
- Acyl-lipid omega-3 desaturase (cytochrome b5), endoplasmic reticulum (EC 1.14.19.25), 3 proteins: a (9Z,12Z)-octadecadienoyl-containing glycerolipid + 2 Fe(II)-[cytochrome b5] + O2 + 2 H(+) = (9Z,12Z,15Z)-octadecatrienoyl-containing glycerolipid + 2 Fe(III)-[cytochrome b5] + 2 H2O
- Omega-3 fatty acid desaturase, endoplasmic reticulum (EC 1.14.19.-), 3 proteins
- Very long chain fatty acid elongase 2 (EC 2.3.1.199), 3 proteins: a very-long-chain acyl-CoA + malonyl-CoA + H(+) = a very-long-chain 3-oxoacyl-CoA + CO2 + CoA; (5Z,8Z,11Z,14Z)-eicosatetraenoyl-CoA + malonyl-CoA + H(+) = (7Z,10Z,13Z,16Z)-3-oxodocosatetraenoyl-CoA + CO2 + CoA; (7Z,10Z,13Z,16Z)-docosatetraenoyl-CoA + malonyl-CoA + H(+) = (9Z,12Z,15Z,18Z)-3-oxotetracosatetraenoyl-CoA + CO2 + CoA; (5Z,8Z,11Z,14Z,17Z)-eicosapentaenoyl-CoA + malonyl-CoA + H(+) = 3-oxo-(7Z,10Z,13Z,16Z,19Z)-docosapentaenoyl-CoA + CO2 + CoA; (7Z,10Z,13Z,16Z,19Z)-docosapentaenoyl-CoA + malonyl-CoA + H(+) = (9Z,12Z,15Z,18Z,21Z)-3-oxotetracosapentaenoyl-CoA + CO2 + CoA
- sn-2 acyl-lipid omega-3 desaturase (ferredoxin), chloroplastic (EC 1.14.19.35), 2 proteins: a (7Z,10Z)-hexadecadienoyl-containing glycerolipid + 2 reduced [2Fe-2S]-[ferredoxin] + O2 + 2 H(+) = a (7Z,10Z,13Z)-hexadecatrienoyl-containing glycerolipid + 2 oxidized [2Fe-2S]-[ferredoxin] + 2 H2O; a (9Z,12Z)-octadecadienoyl-containing glycerolipid + 2 reduced [2Fe-2S]-[ferredoxin] + O2 + 2 H(+) = (9Z,12Z,15Z)-octadecatrienoyl-containing glycerolipid + 2 oxidized [2Fe-2S]-[ferredoxin] + 2 H2O
- Allene oxide cyclase, chloroplastic (EC 5.3.99.6), 2 proteins: (9Z,13S,15Z)-12,13-epoxyoctadeca-9,11,15-trienoate = (9S,13S,15Z)-12-oxophyto-10,15-dienoate
- sn-1 stearoyl-lipid 9-desaturase (EC 1.14.19.28), 2 proteins: a 1-octadecanoyl 2-acyl-glycerolipid + 2 reduced [2Fe-2S]-[ferredoxin] + O2 + 2 H(+) = a 1-[(9Z)-octadecenoyl]-2-acyl-glycerolipid + 2 oxidized [2Fe-2S]-[ferredoxin] + 2 H2O
- sn-1 linoleoyl-lipid 6-desaturase (EC 1.14.19.46), 2 proteins: a 1-[(9Z,12Z)-octadecdienoyl]-2-acyl-glycerolipid + 2 reduced [2Fe-2S]-[ferredoxin] + O2 + 2 H(+) = a 1-[(6Z,9Z,12Z)-octadectrienoyl]-2-acyl-glycerolipid + 2 oxidized [2Fe-2S]-[ferredoxin] + 2 H2O
- sn-1 acyl-lipid omega-3 desaturase (ferredoxin) (EC 1.14.19.36), 2 proteins: a 1-[(9Z,12Z)-octadecdienoyl]-2-acyl-glycerolipid + 2 reduced [2Fe-2S]-[ferredoxin] + O2 + 2 H(+) = a 1-[(9Z,12Z,15Z)-octadectrienoyl]-2-acyl-glycerolipid + 2 oxidized [2Fe-2S]-[ferredoxin] + 2 H2O; a 1-[(6Z,9Z,12Z)-octadectrienoyl]-2-acyl-glycerolipid + 2 reduced [2Fe-2S]-[ferredoxin] + O2 + 2 H(+) = a 1-[(6Z,9Z,12Z,15Z)-octadectetraenoyl]-2-acyl-glycerolipid + 2 oxidized [2Fe-2S]-[ferredoxin] + 2 H2O
- Fatty acid elongase 5 (EC 2.3.1.-), 2 proteins: an acyl-CoA + malonyl-CoA + H(+) = a 3-oxoacyl-CoA + CO2 + CoA
- Very long chain fatty acid elongase 3 (EC 2.3.1.199), 2 proteins: a very-long-chain acyl-CoA + malonyl-CoA + H(+) = a very-long-chain 3-oxoacyl-CoA + CO2 + CoA; eicosanoyl-CoA + malonyl-CoA + H(+) = 3-oxodocosanoyl-CoA + CO2 + CoA; hexadecanoyl-CoA + malonyl-CoA + H(+) = 3-oxooctadecanoyl-CoA + CO2 + CoA; octadecanoyl-CoA + malonyl-CoA + H(+) = 3-oxoeicosanoyl-CoA + CO2 + CoA; (9Z)-octadecenoyl-CoA + malonyl-CoA + H(+) = 3-oxo-(11Z)-eicosenoyl-CoA + CO2 + CoA; (9Z,12Z)-octadecadienoyl-CoA + malonyl-CoA + H(+) = (11Z,14Z)-3-oxoicosa-11,14-dienoyl-CoA + CO2 + CoA; (9Z,12Z,15Z)-octadecatrienoyl-CoA + malonyl-CoA + H(+) = (11Z,14Z,17Z)-3-oxoeicosatrienoyl-CoA + CO2 + CoA; docosanoyl-CoA + malonyl-CoA + H(+) = 3-oxotetracosanoyl-CoA + CO2 + CoA; tetradecanoyl-CoA + malonyl-CoA + H(+) = 3-oxohexadecanoyl-CoA + CO2 + CoA
- Delta(12) fatty acid desaturase (EC 1.14.19.6), 2 proteins: (9Z)-octadecenoyl-CoA + 2 Fe(II)-[cytochrome b5] + O2 + 2 H(+) = (9Z,12Z)-octadecadienoyl-CoA + 2 Fe(III)-[cytochrome b5] + 2 H2O; (9Z)-hexadecenoyl-CoA + 2 Fe(II)-[cytochrome b5] + O2 + 2 H(+) = (9Z,12Z)-hexadecadienoyl-CoA + 2 Fe(III)-[cytochrome b5] + 2 H2O
- Bifunctional fatty acid conjugase/Delta(12)-oleate desaturase (EC 1.14.19.-, 1.14.19.16), 2 proteins: a (9Z,12Z)-octadecadienoyl-containing glycerolipid + 2 Fe(II)-[cytochrome b5] + O2 + 2 H(+) = a (9Z,11E,13Z)-octadeca-9,11,13-trienoyl-containing glycerolipid + 2 Fe(III)-[cytochrome b5] + 2 H2O
- Delta(12) acyl-lipid conjugase (11E,13E-forming) (EC 1.14.19.33), 2 proteins: a (9Z,12Z)-octadecadienoyl-containing glycerolipid + 2 Fe(II)-[cytochrome b5] + O2 + 2 H(+) = a (9Z,11E,13E)-octadecatrienoyl-containing glycerolipid + 2 Fe(III)-[cytochrome b5] + 2 H2O; (9Z,12Z,15Z)-octadecatrienoyl-containing glycerolipid + 2 Fe(II)-[cytochrome b5] + O2 + 2 H(+) = a (9Z,11E,13E,15Z)-octadecatetraenoyl-containing glycerolipid + 2 Fe(III)-[cytochrome b5] + 2 H2O
- Bifunctional delta 6-fatty acyl acetylenase/desaturase (EC 1.14.19.38, 1.14.19.47), 1 protein: (6Z,9Z,12Z)-octadecatrienoyl-containing glycerolipid + 2 Fe(II)-[cytochrome b5] + O2 + 2 H(+) = a (9Z,12Z)-octadeca-9,12-dien-6-ynoyl-containing glycerolipid + 2 Fe(III)-[cytochrome b5] + 2 H2O; (6Z,9Z,12Z,15Z)-octadecatetraenoyl-containing glycerolipid + 2 Fe(II)-[cytochrome b5] + O2 + 2 H(+) = a (9Z,12Z,15Z)-octadeca-9,12,15-trien-6-ynoyl-containing glycerolipid + 2 Fe(III)-[cytochrome b5] + 2 H2O; (9Z,12Z,15Z)-octadecatrienoyl-containing glycerolipid + 2 Fe(II)-[cytochrome b5] + O2 + 2 H(+) = (6Z,9Z,12Z,15Z)-octadecatetraenoyl-containing glycerolipid + 2 Fe(III)-[cytochrome b5] + 2 H2O; a (9Z,12Z)-octadecadienoyl-containing glycerolipid + 2 Fe(II)-[cytochrome b5] + O2 + 2 H(+) = (6Z,9Z,12Z)-octadecatrienoyl-containing glycerolipid + 2 Fe(III)-[cytochrome b5] + 2 H2O
- Delta-9 acyl-lipid desaturase 1 (EC 1.14.19.-), 1 protein
- Delta-9 acyl-lipid desaturase 2 (EC 1.14.19.75), 1 protein: a 1-hexacosanoyl-2-acyl-phosphoglycerolipid + 2 Fe(II)-[cytochrome b5] + O2 + 2 H(+) = a 1-[(17Z)-hexacos-17-enoyl]-2-acyl-phosphoglycerolipid + 2 Fe(III)-[cytochrome b5] + 2 H2O; a 1-tetracosanoyl-2-acyl-phosphoglycerolipid + 2 Fe(II)-[cytochrome b5] + O2 + 2 H(+) = a 1-[(15Z)-tetracos-15-enoyl]-2-acyl-phosphoglycerolipid + 2 Fe(III)-[cytochrome b5] + 2 H2O
- Palmitoyl-monogalactosyldiacylglycerol delta-7 desaturase, chloroplastic (EC 1.14.19.42), 1 protein: a 1-acyl-2-hexadecanoyl-glycerolipid + 2 reduced [2Fe-2S]-[ferredoxin] + O2 + 2 H(+) = a 1-acyl-2-[(7Z)-hexadecenoyl]-glycerolipid + 2 oxidized [2Fe-2S]-[ferredoxin] + 2 H2O
- Probable lipid desaturase ADS3.2, chloroplastic (EC 1.14.19.-), 1 protein
- Delta-9 desaturase-like 1 protein (EC 1.14.19.-), 1 protein
- Delta-9 desaturase-like 2 protein (EC 1.14.19.-), 1 protein
- Delta-9 desaturase-like 3 protein (EC 1.14.19.-), 1 protein
- Delta-9 desaturase-like 4 protein (EC 1.14.19.-), 1 protein
- Delta-9 desaturase-like 5 protein (EC 1.14.19.-), 1 protein
- Delta(12)-fatty-acid desaturase (EC 1.14.19.22, 1.14.19.6), 1 protein: (9Z)-octadecenoyl-CoA + 2 Fe(II)-[cytochrome b5] + O2 + 2 H(+) = (9Z,12Z)-octadecadienoyl-CoA + 2 Fe(III)-[cytochrome b5] + 2 H2O; (9Z)-hexadecenoyl-CoA + 2 Fe(II)-[cytochrome b5] + O2 + 2 H(+) = (9Z,12Z)-hexadecadienoyl-CoA + 2 Fe(III)-[cytochrome b5] + 2 H2O; a (9Z)-octadecenoyl-containing glycerolipid + 2 Fe(II)-[cytochrome b5] + O2 + 2 H(+) = a (9Z,12Z)-octadecadienoyl-containing glycerolipid + 2 Fe(III)-[cytochrome b5] + 2 H2O; (9Z)-octadecenoyl-CoA + AH2 + O2 = (9Z,12Z)-octadecadienoyl-CoA + A + 2 H2O; (9Z)-hexadecenoyl-CoA + AH2 + O2 = (9Z,12Z)-hexadecadienoyl-CoA + A + 2 H2O; (9Z)-tetradecenoyl-CoA + 2 Fe(II)-[cytochrome b5] + O2 + 2 H(+) = (9Z,12Z)-tetradecadienoyl-CoA + 2 Fe(III)-[cytochrome b5] + 2 H2O; (9Z)-pentadecenoyl-CoA + 2 Fe(II)-[cytochrome b5] + O2 + 2 H(+) = (9Z,12Z)-pentadecadienoyl-CoA + 2 Fe(III)-[cytochrome b5] + 2 H2O; (9Z)-heptadecenoyl-CoA + 2 Fe(II)-[cytochrome b5] + O2 + 2 H(+) = (9Z,12Z)-heptadecadienoyl-CoA + 2 Fe(III)-[cytochrome b5] + 2 H2O
- Temperature-sensitive sn-2 acyl-lipid omega-3 desaturase (ferredoxin), chloroplastic (EC 1.14.19.35), 1 protein: a (7Z,10Z)-hexadecadienoyl-containing glycerolipid + 2 reduced [2Fe-2S]-[ferredoxin] + O2 + 2 H(+) = a (7Z,10Z,13Z)-hexadecatrienoyl-containing glycerolipid + 2 oxidized [2Fe-2S]-[ferredoxin] + 2 H2O; a (9Z,12Z)-octadecadienoyl-containing glycerolipid + 2 reduced [2Fe-2S]-[ferredoxin] + O2 + 2 H(+) = (9Z,12Z,15Z)-octadecatrienoyl-containing glycerolipid + 2 oxidized [2Fe-2S]-[ferredoxin] + 2 H2O
- Acyl-CoA C20 Delta5-desaturase (EC 1.14.19.37), 1 protein: (11Z,14Z)-eicosadienoyl-CoA + AH2 + O2 = (5Z,11Z,14Z)-eicosatrienoyl-CoA + A + 2 H2O; (11Z,14Z,17Z)-eicosatrienoyl-CoA + AH2 + O2 = (5Z,11Z,14Z,17Z)-eicosatetraenoyl-CoA + A + 2 H2O
- Acyl-CoA 5-desaturase AL21 (EC 1.14.19.37), 1 protein: (11Z,14Z)-eicosadienoyl-CoA + AH2 + O2 = (5Z,11Z,14Z)-eicosatrienoyl-CoA + A + 2 H2O; (11Z,14Z,17Z)-eicosatrienoyl-CoA + AH2 + O2 = (5Z,11Z,14Z,17Z)-eicosatetraenoyl-CoA + A + 2 H2O
- Probable fatty acid desaturase DES1, 1 protein
- Fatty acid desaturase DES2 (EC 1.14.19.-), 1 protein
- Fatty acid desaturase DES3 (EC 1.14.19.13), 1 protein: (9Z,12Z)-hexadecadienoyl-CoA + AH2 + O2 = (9Z,12Z,15Z)-hexadecatrienoyl-CoA + A + 2 H2O
- Acyl-lipid omega-13 desaturase (EC 1.14.19.12), 1 protein: a (9Z,12Z)-octadecadienoyl-containing glycerolipid + 2 Fe(II)-[cytochrome b5] + O2 + 2 H(+) = a (5Z,9Z,12Z)-octadecatrienoyl-containing glycerolipid + 2 Fe(III)-[cytochrome b5] + 2 H2O; (9Z,12Z,15Z)-octadecatrienoyl-containing glycerolipid + 2 Fe(II)-[cytochrome b5] + O2 + 2 H(+) = a (5Z,9Z,12Z,15Z)-octadecatetraenoyl-containing glycerolipid + 2 Fe(III)-[cytochrome b5] + 2 H2O
- Fatty acid elongase 6 (EC 2.3.1.-), 1 protein
- Putative fatty acid desaturase 2-like protein FADS2B, 1 protein
- Fatty acid desaturase 2-like protein FADS2B, 1 protein
- Fatty acid desaturase 2 (EC 1.14.19.3), 1 protein: (9Z,12Z)-octadecadienoyl-CoA + 2 Fe(II)-[cytochrome b5] + O2 + 2 H(+) = (6Z,9Z,12Z)-octadecatrienoyl-CoA + 2 Fe(III)-[cytochrome b5] + 2 H2O; (9Z,12Z,15Z)-octadecatrienoyl-CoA + 2 Fe(II)-[cytochrome b5] + O2 + 2 H(+) = (6Z,9Z,12Z,15Z)-octadecatetraenoyl-CoA + 2 Fe(III)-[cytochrome b5] + 2 H2O
- Fatty acid desaturase 2 (EC 1.14.19.-), 1 protein
- Delta(12) fatty acid desaturase DES8.11 (EC 1.14.19.-), 1 protein
- Fatty acid conjugase FAC2 A (EC 1.14.19.14), 1 protein: a (9Z,12Z)-octadecadienoyl-containing glycerolipid + AH2 + O2 = a (8E,10E,12Z)-octadecatrienoyl-containing glycerolipid + A + 2 H2O
- Fatty acid conjugase FAC2 B (EC 1.14.19.14), 1 protein: a (9Z,12Z)-octadecadienoyl-containing glycerolipid + AH2 + O2 = a (8E,10E,12Z)-octadecatrienoyl-containing glycerolipid + A + 2 H2O
- Delta(12) fatty acid desaturase FAD2 (EC 1.14.19.-), 1 protein
- Delta(12) fatty acid dehydrogenase (EC 1.14.19.39), 1 protein: a (9Z,12Z)-octadecadienoyl-containing glycerolipid + 2 Fe(II)-[cytochrome b5] + O2 + 2 H(+) = a (9Z)-octadec-9-en-12-ynoyl-containing glycerolipid + 2 Fe(III)-[cytochrome b5] + 2 H2O
- Delta(12)-acyl-lipid-desaturase (EC 1.14.19.-), 1 protein
- Delta(12)-oleate desaturase (EC 1.14.19.-), 1 protein
- Acyl-CoA Delta-6 desaturase (EC 1.14.19.3, 1.14.19.44), 1 protein: (9Z,12Z)-octadecadienoyl-CoA + 2 Fe(II)-[cytochrome b5] + O2 + 2 H(+) = (6Z,9Z,12Z)-octadecatrienoyl-CoA + 2 Fe(III)-[cytochrome b5] + 2 H2O; (9Z,12Z,15Z)-octadecatrienoyl-CoA + 2 Fe(II)-[cytochrome b5] + O2 + 2 H(+) = (6Z,9Z,12Z,15Z)-octadecatetraenoyl-CoA + 2 Fe(III)-[cytochrome b5] + 2 H2O; (8Z,11Z,14Z,17Z)-eicosatetraenoyl-CoA + 2 Fe(II)-[cytochrome b5] + O2 + 2 H(+) = (5Z,8Z,11Z,14Z,17Z)-eicosapentaenoyl-CoA + 2 Fe(III)-[cytochrome b5] + 2 H2O; (8Z,11Z,14Z)-eicosatrienoyl-CoA + 2 Fe(II)-[cytochrome b5] + O2 + 2 H(+) = (5Z,8Z,11Z,14Z)-eicosatetraenoyl-CoA + 2 Fe(III)-[cytochrome b5] + 2 H2O
- Acyl-CoA Delta-4 desaturase (EC 1.14.19.44), 1 protein: (8Z,11Z,14Z,17Z)-eicosatetraenoyl-CoA + 2 Fe(II)-[cytochrome b5] + O2 + 2 H(+) = (5Z,8Z,11Z,14Z,17Z)-eicosapentaenoyl-CoA + 2 Fe(III)-[cytochrome b5] + 2 H2O; (7Z,10Z,13Z,16Z)-docosatetraenoyl-CoA + 2 Fe(II)-[cytochrome b5] + O2 + 2 H(+) = (4Z,7Z,10Z,13Z,16Z)-docosapentaenoyl-CoA + 2 Fe(III)-[cytochrome b5] + 2 H2O; (7Z,10Z,13Z,16Z,19Z)-docosapentaenoyl-CoA + 2 Fe(II)-[cytochrome b5] + O2 + 2 H(+) = (4Z,7Z,10Z,13Z,16Z,19Z)-docosahexaenoyl-CoA + 2 Fe(III)-[cytochrome b5] + 2 H2O
- Delta(12)-fatty-acid desaturase FAD2 (EC 1.14.19.6), 1 protein: (9Z)-octadecenoyl-CoA + 2 Fe(II)-[cytochrome b5] + O2 + 2 H(+) = (9Z,12Z)-octadecadienoyl-CoA + 2 Fe(III)-[cytochrome b5] + 2 H2O; (9Z)-hexadecenoyl-CoA + 2 Fe(II)-[cytochrome b5] + O2 + 2 H(+) = (9Z,12Z)-hexadecadienoyl-CoA + 2 Fe(III)-[cytochrome b5] + 2 H2O
- Bifunctional desaturase/conjugase FADX (EC 1.14.19.34, 1.14.19.33), 1 protein: a (9Z,12Z)-octadecadienoyl-containing glycerolipid + 2 Fe(II)-[cytochrome b5] + O2 + 2 H(+) = a (9Z,11E,13E)-octadecatrienoyl-containing glycerolipid + 2 Fe(III)-[cytochrome b5] + 2 H2O; (9Z,12Z,15Z)-octadecatrienoyl-containing glycerolipid + 2 Fe(II)-[cytochrome b5] + O2 + 2 H(+) = a (9Z,11E,13E,15Z)-octadecatetraenoyl-containing glycerolipid + 2 Fe(III)-[cytochrome b5] + 2 H2O; a (9Z)-octadecenoyl-containing glycerolipid + 2 Fe(II)-[cytochrome b5] + O2 + 2 H(+) = a (9Z,12E)-octadecadienoyl-containing glycerolipid + 2 Fe(III)-[cytochrome b5] + 2 H2O; a (9Z)-hexadecenoyl-containing glycerolipid + 2 Fe(II)-[cytochrome b5] + O2 + 2 H(+) = a (9Z,12E)-hexadecadienoyl-containing glycerolipid + 2 Fe(III)-[cytochrome b5] + 2 H2O
- Omega-6 fatty acid desaturase, endoplasmic reticulum isozyme 1 (EC 1.14.19.-), 1 protein
- Omega-6 fatty acid desaturase, endoplasmic reticulum isozyme 2 (EC 1.14.19.-), 1 protein
- Omega-6 fatty acid desaturase, endoplasmic reticulum (EC 1.14.19.-), 1 protein
- Acyl-CoA 6-desaturase (EC 1.14.19.3, 1.14.19.44), 1 protein: (9Z,12Z)-octadecadienoyl-CoA + 2 Fe(II)-[cytochrome b5] + O2 + 2 H(+) = (6Z,9Z,12Z)-octadecatrienoyl-CoA + 2 Fe(III)-[cytochrome b5] + 2 H2O; (9Z,12Z,15Z)-octadecatrienoyl-CoA + 2 Fe(II)-[cytochrome b5] + O2 + 2 H(+) = (6Z,9Z,12Z,15Z)-octadecatetraenoyl-CoA + 2 Fe(III)-[cytochrome b5] + 2 H2O; (8Z,11Z,14Z,17Z)-eicosatetraenoyl-CoA + 2 Fe(II)-[cytochrome b5] + O2 + 2 H(+) = (5Z,8Z,11Z,14Z,17Z)-eicosapentaenoyl-CoA + 2 Fe(III)-[cytochrome b5] + 2 H2O; (8Z,11Z,14Z)-eicosatrienoyl-CoA + 2 Fe(II)-[cytochrome b5] + O2 + 2 H(+) = (5Z,8Z,11Z,14Z)-eicosatetraenoyl-CoA + 2 Fe(III)-[cytochrome b5] + 2 H2O
- Omega-3 fatty acid desaturase fat-1 (EC 1.14.19.-), 1 protein: (9Z,12Z)-octadecadienoyl-CoA + 2 Fe(II)-[cytochrome b5] + O2 + 2 H(+) = (9Z,12Z,15Z)-octadecatrienoyl-CoA + 2 Fe(III)-[cytochrome b5] + 2 H2O; (8Z,11Z,14Z)-eicosatrienoyl-CoA + 2 Fe(II)-[cytochrome b5] + O2 + 2 H(+) = (8Z,11Z,14Z,17Z)-eicosatetraenoyl-CoA + 2 Fe(III)-[cytochrome b5] + 2 H2O; (5Z,8Z,11Z,14Z)-eicosatetraenoyl-CoA + 2 Fe(II)-[cytochrome b5] + O2 + 2 H(+) = (5Z,8Z,11Z,14Z,17Z)-eicosapentaenoyl-CoA + 2 Fe(III)-[cytochrome b5] + 2 H2O; (7Z,10Z,13Z,16Z)-docosatetraenoyl-CoA + 2 Fe(II)-[cytochrome b5] + O2 + 2 H(+) = (7Z,10Z,13Z,16Z,19Z)-docosapentaenoyl-CoA + 2 Fe(III)-[cytochrome b5] + 2 H2O; (6Z,9Z,12Z)-octadecatrienoyl-CoA + 2 Fe(II)-[cytochrome b5] + O2 + 2 H(+) = (6Z,9Z,12Z,15Z)-octadecatetraenoyl-CoA + 2 Fe(III)-[cytochrome b5] + 2 H2O
- Delta(12) fatty acid desaturase fat-2 (EC 1.14.19.-, 1.14.19.6), 1 protein: (9Z)-octadecenoyl-CoA + 2 Fe(II)-[cytochrome b5] + O2 + 2 H(+) = (9Z,12Z)-octadecadienoyl-CoA + 2 Fe(III)-[cytochrome b5] + 2 H2O; (9Z)-hexadecenoyl-CoA + 2 Fe(II)-[cytochrome b5] + O2 + 2 H(+) = (9Z,12Z)-hexadecadienoyl-CoA + 2 Fe(III)-[cytochrome b5] + 2 H2O; (9Z,12Z)-octadecadienoyl-CoA + 2 Fe(II)-[cytochrome b5] + O2 + 2 H(+) = (9Z,12Z,15Z)-octadecatrienoyl-CoA + 2 Fe(III)-[cytochrome b5] + 2 H2O; (9Z)-heptadecenoyl-CoA + 2 Fe(II)-[cytochrome b5] + O2 + 2 H(+) = (9Z,12Z)-heptadecadienoyl-CoA + 2 Fe(III)-[cytochrome b5] + 2 H2O; (9Z)-pentadecenoyl-CoA + 2 Fe(II)-[cytochrome b5] + O2 + 2 H(+) = (9Z,12Z)-pentadecadienoyl-CoA + 2 Fe(III)-[cytochrome b5] + 2 H2O; (6Z,9Z,12Z)-octadecatrienoyl-CoA + 2 Fe(II)-[cytochrome b5] + O2 + 2 H(+) = (6Z,9Z,12Z,15Z)-octadecatetraenoyl-CoA + 2 Fe(III)-[cytochrome b5] + 2 H2O; (9Z)-tetradecenoyl-CoA + 2 Fe(II)-[cytochrome b5] + O2 + 2 H(+) = (9Z,12Z)-tetradecadienoyl-CoA + 2 Fe(III)-[cytochrome b5] + 2 H2O
- Delta(6)-fatty-acid desaturase fat-3 (EC 1.14.19.3), 1 protein: (9Z,12Z)-octadecadienoyl-CoA + 2 Fe(II)-[cytochrome b5] + O2 + 2 H(+) = (6Z,9Z,12Z)-octadecatrienoyl-CoA + 2 Fe(III)-[cytochrome b5] + 2 H2O; (9Z,12Z,15Z)-octadecatrienoyl-CoA + 2 Fe(II)-[cytochrome b5] + O2 + 2 H(+) = (6Z,9Z,12Z,15Z)-octadecatetraenoyl-CoA + 2 Fe(III)-[cytochrome b5] + 2 H2O
- Delta(5) fatty acid desaturase fat-4 (EC 1.14.19.37, 1.14.19.44), 1 protein: (11Z,14Z)-eicosadienoyl-CoA + 2 Fe(II)-[cytochrome b5] + O2 + 2 H(+) = (5Z,11Z,14Z)-eicosatrienoyl-CoA + 2 Fe(III)-[cytochrome b5] + 2 H2O; (11Z,14Z,17Z)-eicosatrienoyl-CoA + 2 Fe(II)-[cytochrome b5] + O2 + 2 H(+) = (5Z,11Z,14Z,17Z)-eicosatetraenoyl-CoA + 2 Fe(III)-[cytochrome b5] + 2 H2O; (8Z,11Z,14Z,17Z)-eicosatetraenoyl-CoA + 2 Fe(II)-[cytochrome b5] + O2 + 2 H(+) = (5Z,8Z,11Z,14Z,17Z)-eicosapentaenoyl-CoA + 2 Fe(III)-[cytochrome b5] + 2 H2O; (8Z,11Z,14Z)-eicosatrienoyl-CoA + 2 Fe(II)-[cytochrome b5] + O2 + 2 H(+) = (5Z,8Z,11Z,14Z)-eicosatetraenoyl-CoA + 2 Fe(III)-[cytochrome b5] + 2 H2O

Pathway: polyunsaturated fatty acid biosynthesis (lipid metabolism).
